One subsystem of Published model iRS1563, a genome-scale metabolic model of Zea mays: 6 reactions and 6 genes.
The model file names no subsystems; reactions are grouped by the subsystem or pathway that their identifiers have in BiGG, VMH, KEGG or MetaCyc, so a group may be only a fragment of its pathway.

1. Geranyl-diphosphate diphosphate-lyase (cyclizing, sabinene-hydrate-forming)
   H2O + Geranyl diphosphate → Diphosphate + Sabinene hydrate  (cytoplasm)

2. geranyl-diphosphate diphosphate-lyase (cyclizing, pinene-forming)
   Geranyl diphosphate → Diphosphate + (-)-alpha-Pinene  (cytoplasm)
   Genes: LOC100279290 or LOC100279290 or LOC100279290 or LOC100279290

3. geranyl-diphosphate diphosphate-lyase (cyclizing, pinene-forming)
   Geranyl diphosphate → Diphosphate + (-)-beta-Pinene  (cytoplasm)
   Genes: LOC103636651 or LOC100170239 or LOC100170239 or LOC100170239 or LOC100170239

4. rxn12058
   H2O + Geranyl diphosphate ⇌ Diphosphate + Geraniol  (cytoplasm)
   Genes: LOC100191875

5. 8-hydroxygeraniol:NADP+ oxidoreductase
   NADP+ + 10-Hydroxygeraniol ⇌ NADPH + 3 H+ + 10-Oxogeranial  (cytoplasm)
   Genes: LOC100281175

6. R02008
   10-Oxogeranial ⇌ Iridodial  (cytoplasm)
   Genes: LOC100273486

Subsystem: Monoterpenoid biosynthesis